Gluconeogenesis in Methanothermobacter marburgensis str. Marburg
Subsystem of Casini2022 - Methanothermobacter marburgensis Marburg (BioModels MODEL2211290003), a genome-scale metabolic model of Methanothermobacter marburgensis str. Marburg. It holds 11 reactions and 10 genes.

reaction | equation | compartment | EC | gene rule | PMID
ENO: Eno: enolase or phosphopyruvate hydratase | H2O + Phosphoenolpyruvate, PEP <-> 2-Phospho-D-glycerate, D-2-phosphoglycerate, D-2-phosphoglyceric acid | cytosol | 4.2.1.11 | ISG34_02650 | -
PGM: PGM: Phosphoglycerate mutase, 2,3-bisphosphoglycerate-independent phosphoglycerate mutase | 2-Phospho-D-glycerate, D-2-phosphoglycerate, D-2-phosphoglyceric acid <-> 3-Phospho-D-glycerate, 3-Phosphoglycerate | cytosol | 5.4.2.12 | ISG34_04040 and ISG34_00875 | -
PGK: pgk: phosphoglycerate kinase | 3-Phospho-D-glycerate, 3-Phosphoglycerate + ATP -> 3-Phospho-D-glyceroyl phosphate, 1,3-Bisphospho-D-glycerate + ADP | cytosol | 2.7.2.3 | ISG34_07065 | -
GAPDP: gap: Glyceraldehyde-3-phosphate dehydrogenase, NADP dependent | 3-Phospho-D-glyceroyl phosphate, 1,3-Bisphospho-D-glycerate + Intracellular proton, H+_c + NADPH <-> D-Glyceraldehyde 3-phosphate, Glyceraldehyde 3-phosphate + NADP+, coenzyme II + Phosphate | cytosol | 1.2.1.59 | ISG34_06875 | -
DPGase: 2,3-Diphosphoglycerate phosphatase | H2O + 2,3-diphospho-D-glycerate, 2,3-bisphosphoglycerate, D-Greenwald ester, 2,3-P2-D-glycerate, 2,3-bisphospho-D-glycerate, 2,3-diphosphoglycerate, DPG <-> 3-Phospho-D-glycerate, 3-Phosphoglycerate + Phosphate | cytosol | 3.1.3.13 | - | -
2PGK: pgk2: 2-phosphoglycerate kinase (2,3-Bisphospho-D-glycerate forming) | 2-Phospho-D-glycerate, D-2-phosphoglycerate, D-2-phosphoglyceric acid + ATP -> ADP + Intracellular proton, H+_c + 2,3-diphospho-D-glycerate, 2,3-bisphosphoglycerate, D-Greenwald ester, 2,3-P2-D-glycerate, 2,3-bisphospho-D-glycerate, 2,3-diphosphoglycerate, DPG | cytosol | 2.7.2.16 | ISG34_02250 | -
CDPGS: cpgS: Cyclic 2,3-diphosphoglycerate synthetase | ATP + Intracellular proton, H+_c + 2,3-diphospho-D-glycerate, 2,3-bisphosphoglycerate, D-Greenwald ester, 2,3-P2-D-glycerate, 2,3-bisphospho-D-glycerate, 2,3-diphosphoglycerate, DPG -> ADP + Phosphate + cyclic 2,3-bisphosphoglycerate, DPGS, cyclic 2,3-diphosphoglycerate, cyclic (2R)-2,3-bisphosphoglycerate | cytosol | 6.5.1.9 | ISG34_03340 | -
CDPGH: Cyclic 2,3-diphosphoglycerate hydrolase | H2O + cyclic 2,3-bisphosphoglycerate, DPGS, cyclic 2,3-diphosphoglycerate, cyclic (2R)-2,3-bisphosphoglycerate -> 2 Intracellular proton, H+_c + 2,3-diphospho-D-glycerate, 2,3-bisphosphoglycerate, D-Greenwald ester, 2,3-P2-D-glycerate, 2,3-bisphospho-D-glycerate, 2,3-diphosphoglycerate, DPG | cytosol | - | - | -
PGI: Glucose-6-phosphate isomerase (gap filled) | D-Glucose 6-phosphate, D-glucopyranose 6-phosphate <-> D-Fructose 6-phosphate | cytosol | 5.3.1.9 | - | -
PGMT: Phosphoglucomutase | D-Glucose 6-phosphate, D-glucopyranose 6-phosphate <-> D-Glucose 1-phosphate, alpha-D-glucopyranose 1-phosphate | cytosol | 5.4.2.2 | ISG34_00840 or ISG34_00870 | -
GALUi: UTP-glucose-1-phosphate uridylyltransferase (irreversible) | D-Glucose 1-phosphate, alpha-D-glucopyranose 1-phosphate + UTP, Uridine 5'-triphosphate, Uridine triphosphate <-> Diphosphate + UDPG, UDP-glucose, UDP-D-glucose | cytosol | 2.7.7.9 | ISG34_05020 | -

Genes: ISG34_02650, ISG34_04040, ISG34_00875, ISG34_07065, ISG34_06875, ISG34_00840, ISG34_00870, ISG34_05020, ISG34_02250, ISG34_03340